One subsystem of iCHOv1, a genome-scale metabolic model of Cricetulus griseus: 41 reactions and 71 genes.

1. Alcohol dehydrogenase (ethanol), EC 1.1.1.71, 1.1.1.1
   Ethanol + NAD+ => Acetaldehyde + H+ + NADH  (cytosol)
   Genes: LOC100767061 or LOC100767633 or (LOC100760081 and LOC100756617) or LOC100756617 or LOC100760081

2. Aldehyde dehydrogenase (acetaldehyde, NAD), EC 1.2.1.3, 1.2.1.5
   Acetaldehyde + H2O + NAD+ => Acetate + 2 H+ + NADH  (cytosol)
   Genes: LOC100756470 or LOC100757371 or Aldh7a1 or Aldh1a2 or LOC100757658 or Aldh3b2 or Aldh1a2 or LOC100755596 or LOC100761706 or LOC100768367 or LOC100768654 or Aldh1a2 or Aldh9a1 or Aldh1a3

3. Acetyl-CoA synthetase, EC 6.2.1.1
   Acetate + ATP + CoA => Acetyl-CoA + AMP + Diphosphate  (cytosol)
   Genes: Aacs or Acss2

4. Aldehyde dehydrogenase (acetaldehyde, NADP), EC 1.2.1.4, 1.2.1.-, 1.2.1.5
   Acetaldehyde + H2O + NADP+ => Acetate + 2 H+ + NADPH  (cytosol)
   Genes: Aldh1a2 or LOC100757371 or LOC100757658 or Aldh3b2 or Aldh9a1 or LOC100755596 or LOC100756470

5. Alcohol dehydrogenase (ethanol, NADP), EC 1.1.1.71, 1.1.1.21, 1.1.1.2, 1.1.1.1, 1.1.1.184
   Ethanol + NADP+ => Acetaldehyde + H+ + NADPH  (cytosol)
   Genes: Akr1a1

6. Aldehyde dehydrogenase  acetylaldehyde  NAD   mitochondrial, EC 1.2.1.3, 1.2.1.5
   Acetaldehyde + H2O + NAD+ => Acetate + 2 H+ + NADH  (mitochondria)
   Genes: Aldh1b1 or Aldh2

7. Acetyl CoA synthetase, EC 6.2.1.1
   Acetate + ATP + CoA => Acetyl-CoA + AMP + Diphosphate  (mitochondria)
   Genes: Acss1

8. ADP-dependent glucokinase, EC 2.7.1.147
   ADP + D-Glucose => AMP + D-Glucose 6-phosphate + H+  (cytosol)
   Genes: Adpgk

9. Glucose-6-phosphate isomerase, EC 5.3.1.9
   D-Glucose 6-phosphate <=> D-Fructose 6-phosphate  (cytosol)
   Genes: Gpi

10. Phosphofructokinase, EC 2.7.1.11
   ATP + D-Fructose 6-phosphate => ADP + D-Fructose 1,6-bisphosphate + H+  (cytosol)
   Genes: Pfkp or Pfkl or Pfkm or (Pfkp and Pfkl) or (Pfkp and Pfkm) or (Pfkm and Pfkl)

11. Fructose-bisphosphate aldolase, EC 4.1.2.13
   D-Fructose 1,6-bisphosphate <=> Dihydroxyacetone phosphate + Glyceraldehyde 3-phosphate  (cytosol)
   Genes: Aldoa or Aldoc or Aldob

12. Triose-phosphate isomerase, EC 5.3.1.1
   Dihydroxyacetone phosphate <=> Glyceraldehyde 3-phosphate  (cytosol)
   Genes: Tpi1

13. Glyceraldehyde-3-phosphate dehydrogenase, EC 1.2.1.12, 1.2.1.59
   Glyceraldehyde 3-phosphate + NAD+ + Phosphate <=> 3-Phospho-D-glyceroyl phosphate + H+ + NADH  (cytosol)
   Genes: Gapdh or Gapdhs

14. Acylphosphatase, EC 3.6.1.7
   3-Phospho-D-glyceroyl phosphate + H2O => 3-Phospho-D-glycerate + H+ + Phosphate  (cytosol)
   Genes: Acyp2 or Acyp1

15. Phosphoglycerate kinase, EC 2.7.2.3
   3-Phospho-D-glycerate + ATP <=> 3-Phospho-D-glyceroyl phosphate + ADP  (cytosol)
   Genes: Pgk1 or Pgk2

16. Diphosphoglyceromutase, EC 5.4.2.4
   3-Phospho-D-glyceroyl phosphate <=> 2 3 Disphospho D glycerate + H+  (cytosol)
   Genes: (Pgam1 and (LOC100770062 or Pgam2)) or (LOC100770062 and Pgam2) or Pgam1 or LOC100770062 or Pgam2 or Bpgm

17. Diphosphoglycerate phosphatase
   2 3 Disphospho D glycerate + H2O => 3-Phospho-D-glycerate + Phosphate  (cytosol)
   Genes: (Pgam1 and (LOC100770062 or Pgam2)) or (LOC100770062 and Pgam2) or Pgam1 or LOC100770062 or Pgam2 or Bpgm

18. Phosphoglycerate mutase, EC 5.4.2.1, 5.4.2.11, 5.4.2.12
   D-Glycerate 2-phosphate <=> 3-Phospho-D-glycerate  (cytosol)
   Genes: (Pgam1 and (LOC100770062 or Pgam2)) or (LOC100770062 and Pgam2) or Pgam1 or LOC100770062 or Pgam2 or Bpgm

19. Fructose-bisphosphatase, EC 3.1.3.11
   D-Fructose 1,6-bisphosphate + H2O => D-Fructose 6-phosphate + Phosphate  (cytosol)
   Genes: LOC103160952 or LOC100761248

20. Phosphoglucomutase, EC 5.4.2.2, 5.4.2.8, 5.4.2.5
   D-Glucose 1-phosphate <=> D-Glucose 6-phosphate  (cytosol)
   Genes: Pgm1 or Pgm2

21. Catalase A, peroxisomal (ethanol), EC 1.11.1.6
   Ethanol + Hydrogen peroxide => Acetaldehyde + 2 H2O  (peroxisome/glyoxysome)
   Genes: Cat

22. Enolase, EC 4.2.1.11
   D-Glycerate 2-phosphate <=> H2O + Phosphoenolpyruvate  (cytosol)
   Genes: Eno3 or LOC100752856 or Eno2

23. Pyruvate kinase, EC 2.7.1.40
   ADP + H+ + Phosphoenolpyruvate => ATP + Pyruvate  (cytosol)
   Genes: Pklr or Pkm

24. L-lactate dehydrogenase, EC 1.1.1.27
   L-Lactate + NAD+ <=> H+ + NADH + Pyruvate  (cytosol)
   Genes: (Ldhb and Ldha) or Ldha or Ldhb or LOC100770821

25. DATP:pyruvate O2-phosphotransferase Purine metabolism EC:2.7.1.40
   DADP + H+ + Phosphoenolpyruvate => DATP + Pyruvate  (cytosol)

26. Glycolysis / Glyconeogenesis EC:2.7.1.1, EC 2.7.1.2
   DATP + D-Glucose => DADP + D-Glucose 6-phosphate + H+  (cytosol)

27. Pyruvate kinase(3), EC 2.7.1.40
   GDP + H+ + Phosphoenolpyruvate => GTP + Pyruvate  (cytosol)

28. Pyruvate kinase(4), EC 2.7.1.40
   CDP + H+ + Phosphoenolpyruvate => CTP + Pyruvate  (cytosol)

29. Pyruvate kinase(2), EC 2.7.1.40
   H+ + Phosphoenolpyruvate + UDP => Pyruvate + UTP  (cytosol)

30. DGTP:pyruvate 2-O-phosphotransferase, cytosol, EC 2.7.1.40
   DGDP + H+ + Phosphoenolpyruvate => DGTP + Pyruvate  (cytosol)

31. Ethanol monooxygenase
   Ethanol + H+ + NADPH + O2 => Acetaldehyde + 2 H2O + NADP+  (cytosol)
   Genes: LOC100765891

32. Glycerol-3-phosphate dehydrogenase (FAD), mitochondrial, EC 1.1.99.5
   FAD [mitochondria] + Glycerol 3-phosphate [cytosol] => Dihydroxyacetone phosphate [cytosol] + FADH2 [mitochondria]
   Genes: Gpd2

33. Hexokinase (D-glucose:ATP), EC 2.7.1.1, 2.7.1.2
   ATP + D-Glucose => ADP + D-Glucose 6-phosphate + H+  (cytosol)
   Genes: Gck or Hk1 or Hk2 or Hk3 or Hkdc1

34. Pyruvate dehydrogenase, EC 1.8.1.4, 1.2.1.51, 1.2.4.1, 2.3.1.12
   CoA + NAD+ + Pyruvate => Acetyl-CoA + CO2 + NADH  (mitochondria)
   Genes: Dlat and Dld and Pdhx and Pdha1 and Pdhb

35. Phosphoenolpyruvate carboxykinase (GTP), EC 4.1.1.32
   GTP + Oxaloacetate => CO2 + GDP + Phosphoenolpyruvate  (cytosol)
   Genes: Pck1

36. Phosphoenolpyruvate carboxykinase (GTP), EC 4.1.1.32
   GTP + Oxaloacetate => CO2 + GDP + Phosphoenolpyruvate  (mitochondria)
   Genes: Pck2

37. Glycolysis / Glyconeogenesis EC:2.7.1.1
   D-Glucose + ITP => D-Glucose 6-phosphate + H+ + IDP  (cytosol)

38. (S)-Lactate:NAD+ oxidoreductase Glycolysis / Gluconeogenesis / Pyruvate metabolism EC:1.1.1.27
   L-Lactate + NAD+ <=> H+ + NADH + Pyruvate  (peroxisome/glyoxysome)

39. Sn-Glycerol-3-phosphate:NAD+ 2-oxidoreductase Glycerophospholipid metabolism EC:1.1.1.8, EC 1.1.1.94
   Glycerol 3-phosphate + NAD+ <=> Dihydroxyacetone phosphate + H+ + NADH  (peroxisome/glyoxysome)

40. Carbamoyl phosphate phosphotransferase, endoplasmic reticulum
   Carbamoyl phosphate + D-Glucose + H+ => CO2 + D-Glucose 6-phosphate + Ammonium  (endoplasmic reticulum)
   Genes: G6pc1 or G6pc2 or G6pc3

41. Glucose-6-phosphate phosphatase, edoplasmic reticular, EC 3.1.3.9, 3.1.3.58
   D-Glucose 6-phosphate + H2O => D-Glucose + Phosphate  (endoplasmic reticulum)
   Genes: G6pc2 or G6pc1 or G6pc3

Subsystem: GLYCOLYSIS/GLUCONEOGENESIS